Reaction: 4-Hydroxydihydrocinnamaldehyde (MNXM10199) + NADP(+) (MNXM5) = H(+) (MNXM1) + (E)-4-coumaraldehyde (MNXM4534) + NADPH (MNXM738702)
Mass and charge balanced.
Compounds:
- 4-Hydroxydihydrocinnamaldehyde (MNXM10199; chebi:80671), C9H10O2, charge 0, SMILES O=CCCC1=CC=C(O)C=C1
- NADP(+) (MNXM5; chebi:58349), C21H25N7O17P3, charge -3, SMILES NC(=O)C1=CC=C[N+]([C@@H]2O[C@H](COP(=O)([O-])OP(=O)([O-])OC[C@H]3O[C@@H](N4C=NC5=C4N=CN=C5N)[C@H](OP(=O)([O-])[O-])[C@@H]3O)[C@@H](O)[C@H]2O)=C1
- H(+) (MNXM1; mnx:PROTON), H, charge 1, SMILES [H+]
- (E)-4-coumaraldehyde (MNXM4534; chebi:28353), C9H8O2, charge 0, SMILES O=C/C=C/C1=CC=C(O)C=C1
- NADPH (MNXM738702; chebi:57783), C21H26N7O17P3, charge -4, SMILES NC(=O)C1=CN([C@@H]2O[C@H](COP(=O)([O-])OP(=O)([O-])OC[C@H]3O[C@@H](N4C=NC5=C4N=CN=C5N)[C@H](OP(=O)([O-])[O-])[C@@H]3O)[C@@H](O)[C@H]2O)C=CC1

The same reaction in each source database:
- SABIO-RK: H+ + NADPH + 4-Hydroxycinnamyl aldehyde = NADP+ + 3-(4-Hydroxyphenyl)propanal

Names: 2-alkenal reductase [NAD(P)(+)]
EC numbers: 1.3.1.74 (2-alkenal reductase [NAD(P)(+)])
Source identifiers: SABIO-RK 15950
MetaNetX MNXR195309
